Reaction: acetaminophen glutathione conjugate [side 1] = acetaminophen glutathione conjugate [side 2]
Mass and charge balanced. Transport between compartments.
Compounds:
- acetaminophen glutathione conjugate (MNXM2629; chebi:32639), C18H24N4O8S, charge 0, SMILES CC(=O)NC1=CC=C(O)C(SC[C@H](NC(=O)CC[C@H](N)C(=O)O)C(=O)NCC(=O)O)=C1

The same reaction in each source database:
- BiGG: Acetaminophen-glutathione-conjugate [cytosol] = Acetaminophen-glutathione-conjugate [extracellular]
- BiGG: Acetaminophen-glutathione-conjugate [endoplasmic reticulum] = Acetaminophen-glutathione-conjugate [cytosol]
- BiGG: Acetaminophen-glutathione-conjugate [model boundary] = Acetaminophen-glutathione-conjugate [extracellular]
- VMH: 3,8-LD1 [extracellular] => 3,8-LD1 [cytosol]
- VMH: 3,8-LD1 [Golgi] => 3,8-LD1 [cytosol]

Names: Uptake of acetaminophen-glutathione-conjugate into the enterocytes; Exchange reaction for acetaminophen-glutathione-conjugate in intestinal lumen

Source identifiers: BiGG ACMPGLUTdt, BiGG ACMPGLUTitr, BiGG EX_acmpglut_e, VMH ACNACNGAL14ACGLCGALGLUSIDEte, VMH ACNACNGAL14ACGLCGALGLUSIDEtg
MetaNetX MNXR154218
